PRP38 (SGD:S000003307)
Organism: Saccharomyces cerevisiae S288C
Type: Gene Ontology causal activity model

Annotated activities:
- PRP38 has no recorded molecular function [GO_REF:0000015]
- PRP38 acts in spliceosome conformational change to release U4 (or U4atac) and U1 (or U11) [PMID 9582287]
Other statements:
- PRP38 (part of U4/U6 x U5 tri-snRNP complex) [PMID 10377396]